Reaction: beta-D-glucose + 2,4-O-digalloyl-1,3,6-tri-O-beta-D-galloylglucose = 1-O-galloyl-beta-D-glucose + 2-O-digalloyl-1,3,4,6-tetra-O-beta-D-galloylglucose
Mass and charge balanced.

The same reaction in each source database:
- ModelSEED: beta-Glucogallin + 2-O-digalloyl-1,3,4,6-tetra-O-beta-D-galloylglucose = beta-D-Glucose + 2,4-O-digalloyl-1,3,6-tri-O-beta-D-galloylglucose

Names: RXN-8725.c
EC numbers: 2.3.1.-
Source identifiers: ModelSEED rxn25110
MetaNetX MNXR177298
